# spermatogenesis-associated protein 6
KEGG ortholog K23224
Symbol: SPATA6

## Functional classification
* KEGG Orthology (KO) > Brite Hierarchies > Protein families: signaling and cellular processes > Cilium and associated proteins
* Cilium and associated proteins > Motile cilia and associated proteins > Sperm associated proteins

## Genes in model organisms
* Homo sapiens (human): SPATA6, SPATA6L
* Mus musculus (house mouse): Spata6l, Spata6
* Drosophila melanogaster (fruit fly): CG14079
* Rattus norvegicus (rat): Spata6, Spata6l
* Danio rerio (zebrafish): spata6l, spata6

## Cross-references
* GO: 0032027

## References
* Huo S et al. The role of spermatogenesis-associated protein 6 in testicular germ cell tumors. Int J Clin Exp Pathol 8:9119-25 (2015) PMID:26464655
